iS_1188: Membrane Lipid Metabolism
Organism: Shigella flexneri 2a str. 2457T
52 reactions and 14 genes.

1. Acyl-CoA dehydrogenase (butanoyl-CoA) (ACOAD1f), EC 1.3.99.3, 1.3.8.1, 1.3.99.-, 1.3.3.6, 1.3.8.7
   Butanoyl-CoA + FAD ⇌ Crotonoyl-CoA + FADH2  (cytosol)
   Genes: yafH
   Rhea 24006, 30733; KEGG R01175; MetaNetX MNXR95302

2. 3-hydroxyacyl-CoA dehydratase (3-hydroxybutanoyl-CoA) (ECOAH1), EC 4.2.1.150, 4.2.1.17, 4.2.1.55
   (S)-3-Hydroxybutanoyl-CoA ⇌ Crotonoyl-CoA + H2O  (cytosol)
   Genes: fadB or S2554
   Rhea 26559, 26558; KEGG R03026; MetaNetX MNXR97883

3. Acyl-CoA dehydrogenase (hexanoyl-CoA) (ACOAD2f), EC 1.3.99.3
   FAD + Hexanoyl-CoA (n-C6:0CoA) ⇌ FADH2 + Trans-Hex-2-enoyl-CoA  (cytosol)
   Genes: yafH
   MetaNetX MNXR95303

4. 3-hydroxyacyl-CoA dehydratase (3-hydroxyhexanoyl-CoA) (ECOAH2), EC 4.2.1.17, 4.2.1.74
   (S)-3-Hydroxyhexanoyl-CoA ⇌ H2O + Trans-Hex-2-enoyl-CoA  (cytosol)
   Genes: fadB or S2554
   Rhea 30548, 30547; KEGG R04749; MetaNetX MNXR97886

5. Acyl-CoA dehydrogenase (octanoyl-CoA) (ACOAD3f), EC 1.3.99.3, 1.3.99.-, 1.3.3.6, 1.3.8.8, 1.3.8.7
   FAD + Octanoyl-CoA (n-C8:0CoA) ⇌ FADH2 + Trans-Oct-2-enoyl-CoA  (cytosol)
   Genes: yafH
   Rhea 48182, 30945; KEGG R03777; MetaNetX MNXR95304

6. 3-hydroxyacyl-CoA dehydratase (3-hydroxyoctanoyl-CoA) (ECOAH3), EC 4.2.1.17, 4.2.1.74
   (S)-3-Hydroxyoctanoyl-CoA ⇌ H2O + Trans-Oct-2-enoyl-CoA  (cytosol)
   Genes: fadB or S2554
   Rhea 31202, 31200; KEGG R04746; MetaNetX MNXR97888

7. Acyl-CoA dehydrogenase (decanoyl-CoA) (ACOAD4f), EC 1.3.99.3
   Decanoyl-CoA (n-C10:0CoA) + FAD ⇌ Trans-Dec-2-enoyl-CoA + FADH2  (cytosol)
   Genes: yafH
   MetaNetX MNXR95298

8. 3-hydroxyacyl-CoA dehydratase (3-hydroxydecanoyl-CoA) (ECOAH4), EC 4.2.1.17, 4.2.1.74
   (S)-3-Hydroxydecanoyl-CoA ⇌ Trans-Dec-2-enoyl-CoA + H2O  (cytosol)
   Genes: fadB or S2554
   Rhea 31193, 31191; KEGG R04744; MetaNetX MNXR97889

9. Acyl-CoA dehydrogenase (dodecanoyl-CoA) (ACOAD5f), EC 1.3.99.3, 1.3.99.-, 1.3.3.6, 1.3.8.8, 1.3.8.7
   Dodecanoyl-CoA (n-C12:0CoA) + FAD ⇌ Trans-Dodec-2-enoyl-CoA + FADH2  (cytosol)
   Genes: yafH
   Rhea 47298, 47296; KEGG R03857; MetaNetX MNXR95299

10. 3-hydroxyacyl-CoA dehydratase (3-hydroxydodecanoyl-CoA) (ECOAH5), EC 4.2.1.17, 4.2.1.74
   (S)-3-Hydroxydodecanoyl-CoA ⇌ Trans-Dodec-2-enoyl-CoA + H2O  (cytosol)
   Genes: fadB or S2554
   Rhea 31078, 31075; KEGG R04170; MetaNetX MNXR97890

11. Acyl-CoA dehydrogenase (tetradecanoyl-CoA) (ACOAD6f), EC 1.3.99.3, 1.3.8.9, 1.3.99.-, 1.3.3.6, 1.3.8.8, 1.3.8.7
   FAD + Tetradecanoyl-CoA (n-C14:0CoA) ⇌ FADH2 + Trans-Tetradec-2-enoyl-CoA  (cytosol)
   Genes: yafH
   Rhea 28361, 28358; KEGG R03990; MetaNetX MNXR95300

12. 3-hydroxyacyl-CoA dehydratase (3-hydroxytetradecanoyl-CoA) (ECOAH6), EC 4.2.1.17, 4.2.1.74
   (S)-3-Hydroxytetradecanoyl-CoA ⇌ H2O + Trans-Tetradec-2-enoyl-CoA  (cytosol)
   Genes: fadB or S2554
   Rhea 31173, 31171; KEGG R04740; MetaNetX MNXR97891

13. 3-cis-2-trans-enoyl-CoA isomerase (CTECOAI6_copy1), EC 5.3.3.8
   Tetradecenoyl-CoA (n-C14:1CoA) ⇌ Trans-Tetradec-2-enoyl-CoA  (cytosol)
   Genes: fadB
   MetaNetX MNXR96940

14. Acyl-CoA dehydrogenase (octadecanoyl-CoA) (ACOAD8f)
   FAD + Stearoyl-CoA (n-C18:0CoA) ⇌ FADH2 + Trans-Octadec-2-enoyl-CoA  (cytosol)
   Genes: yafH
   Rhea 40846, 47240; MetaNetX MNXR95317

15. 3-hydroxyacyl-CoA dehydratase (3-hydroxyoctadecanoyl-CoA) (ECOAH8), EC 4.2.1.134, 4.2.1.17
   (S)-3-Hydroxyoctadecanoyl-CoA ⇌ H2O + Trans-Octadec-2-enoyl-CoA  (cytosol)
   Genes: fadB or S2554
   MetaNetX MNXR97893

16. 3-cis-2-trans-enoyl-CoA isomerase (CTECOAI8_copy1), EC 5.3.3.8
   Octadecenoyl-CoA (n-C18:1CoA) ⇌ Trans-Octadec-2-enoyl-CoA  (cytosol)
   Genes: fadB
   MetaNetX MNXR96942

17. 3-cis-2-trans-enoyl-CoA isomerase (CTECOAI7_copy1), EC 5.3.3.8
   Hexadecenoyl-CoA (n-C16:1CoA) ⇌ Trans-Hexadec-2-enoyl-CoA  (cytosol)
   Genes: fadB
   MetaNetX MNXR96941

18. Acyl-CoA dehydrogenase (hexadecanoyl-CoA) (ACOAD7f), EC 1.3.99.3, 1.3.8.9, 1.3.99.-, 1.3.3.6, 1.3.8.8, 1.3.8.7
   FAD + Palmitoyl-CoA (n-C16:0CoA) ⇌ FADH2 + Trans-Hexadec-2-enoyl-CoA  (cytosol)
   Genes: yafH
   Rhea 43449, 30748; KEGG R01279; MetaNetX MNXR95301

19. 3-hydroxyacyl-CoA dehydratase (3-hydroxyhexadecanoyl-CoA) (ECOAH7), EC 4.2.1.17, 4.2.1.74
   (S)-3-Hydroxyhexadecanoyl-CoA ⇌ H2O + Trans-Hexadec-2-enoyl-CoA  (cytosol)
   Genes: fadB or S2554
   Rhea 31163, 31166; KEGG R04738; MetaNetX MNXR97892

20. 3-cis-2-trans-enoyl-CoA isomerase (CTECOAI8_copy2), EC 5.3.3.8
   Octadecenoyl-CoA (n-C18:1CoA) → Trans-Octadec-2-enoyl-CoA  (cytosol)
   Genes: fadB
   MetaNetX MNXR96942

21. 3-cis-2-trans-enoyl-CoA isomerase (CTECOAI6_copy2), EC 5.3.3.8
   Tetradecenoyl-CoA (n-C14:1CoA) → Trans-Tetradec-2-enoyl-CoA  (cytosol)
   Genes: fadB
   MetaNetX MNXR96940

22. 3-cis-2-trans-enoyl-CoA isomerase (CTECOAI7_copy2), EC 5.3.3.8
   Hexadecenoyl-CoA (n-C16:1CoA) → Trans-Hexadec-2-enoyl-CoA  (cytosol)
   Genes: fadB
   MetaNetX MNXR96941

23. Acetyl-CoA C-acyltransferase (octanoyl-CoA) (r) (ACACT4r), EC 2.3.1.9, 2.3.1.16
   Acetyl-CoA + Octanoyl-CoA (n-C8:0CoA) ⇌ 3-Oxodecanoyl-CoA + CoA  (cytosol)
   Genes: S2555 or fadA
   Rhea 31087, 31089; KEGG R03778; MetaNetX MNXR95198

24. 3-hydroxyacyl-CoA dehydrogenase (3-oxodecanoyl-CoA) (HACD4), EC 1.1.1.35, 1.1.1.211
   3-Oxodecanoyl-CoA + H+ + NADH ⇌ (S)-3-Hydroxydecanoyl-CoA + NAD+  (cytosol)
   Genes: fadB or S2554
   Rhea 31190, 31187; KEGG R04743; MetaNetX MNXR100545

25. 3-hydroxyacyl-CoA dehydrogenase (3-oxodecanoyl-CoA) (HACD4i), EC 1.1.1.35, 1.1.1.211
   (S)-3-Hydroxydecanoyl-CoA + NAD+ → 3-Oxodecanoyl-CoA + H+ + NADH  (cytosol)
   Genes: fadB or S2554
   Rhea 31190, 31187; KEGG R04743; MetaNetX MNXR100545

26. Acetyl-CoA C-acyltransferase (decanoyl-CoA) (r) (ACACT5r), EC 2.3.1.9
   Acetyl-CoA + Decanoyl-CoA (n-C10:0CoA) ⇌ 3-Oxododecanoyl-CoA + CoA  (cytosol)
   Genes: S2555 or fadA
   MetaNetX MNXR95199

27. 3-hydroxyacyl-CoA dehydrogenase (3-oxododecanoyl-CoA) (HACD5), EC 1.1.1.35, 1.1.1.211
   3-Oxododecanoyl-CoA + H+ + NADH ⇌ (S)-3-Hydroxydodecanoyl-CoA + NAD+  (cytosol)
   Genes: fadB or S2554
   Rhea 31182, 31181; KEGG R04741; MetaNetX MNXR100546

28. 3-hydroxyacyl-CoA dehydrogenase (3-oxododecanoyl-CoA) (HACD5i), EC 1.1.1.35, 1.1.1.211
   (S)-3-Hydroxydodecanoyl-CoA + NAD+ → 3-Oxododecanoyl-CoA + H+ + NADH  (cytosol)
   Genes: fadB or S2554
   Rhea 31182, 31181; KEGG R04741; MetaNetX MNXR100546

29. Acetyl-CoA C-acyltransferase (dodecanoyl-CoA) (r) (ACACT6r), EC 2.3.1.9, 2.3.1.16
   Acetyl-CoA + Dodecanoyl-CoA (n-C12:0CoA) ⇌ 3-Oxotetradecanoyl-CoA + CoA  (cytosol)
   Genes: S2555 or fadA
   Rhea 31093, 31094; KEGG R03858; MetaNetX MNXR95201

30. 3-hydroxyacyl-CoA dehydrogenase (3-oxotetradecanoyl-CoA) (HACD6), EC 1.1.1.35, 1.1.1.211
   3-Oxotetradecanoyl-CoA + H+ + NADH ⇌ (S)-3-Hydroxytetradecanoyl-CoA + NAD+  (cytosol)
   Genes: fadB or S2554
   Rhea 31169, 31167; KEGG R04739; MetaNetX MNXR100547

31. 3-hydroxyacyl-CoA dehydrogenase (3-oxotetradecanoyl-CoA) (HACD6i), EC 1.1.1.35, 1.1.1.211
   (S)-3-Hydroxytetradecanoyl-CoA + NAD+ → 3-Oxotetradecanoyl-CoA + H+ + NADH  (cytosol)
   Genes: fadB or S2554
   Rhea 31169, 31167; KEGG R04739; MetaNetX MNXR100547

32. Acetyl-CoA C-acyltransferase (tetradecanoyl-CoA) (r) (ACACT7r), EC 2.3.1.9, 2.3.1.16, 2.3.1.155
   Acetyl-CoA + Tetradecanoyl-CoA (n-C14:0CoA) ⇌ 3-Oxohexadecanoyl-CoA + CoA  (cytosol)
   Genes: S2555 or fadA
   Rhea 18163, 18164; KEGG R03991; MetaNetX MNXR95203

33. 3-hydroxyacyl-CoA dehydrogenase (3-oxohexadecanoyl-CoA) (HACD7), EC 1.1.1.35, 1.1.1.211
   3-Oxohexadecanoyl-CoA + H+ + NADH ⇌ (S)-3-Hydroxyhexadecanoyl-CoA + NAD+  (cytosol)
   Genes: fadB or S2554
   Rhea 31161, 31160; KEGG R04737; MetaNetX MNXR100548

34. 3-hydroxyacyl-CoA dehydrogenase (3-oxohexadecanoyl-CoA) (HACD7i), EC 1.1.1.35, 1.1.1.211
   (S)-3-Hydroxyhexadecanoyl-CoA + NAD+ → 3-Oxohexadecanoyl-CoA + H+ + NADH  (cytosol)
   Genes: fadB or S2554
   Rhea 31161, 31160; KEGG R04737; MetaNetX MNXR100548

35. Acetyl-CoA acyltransferase (hexadecanoyl-CoA), (r) (ACACT8r)
   3-Oxooctadecanoyl-CoA + CoA ⇌ Acetyl-CoA + Palmitoyl-CoA (n-C16:0CoA)  (cytosol)
   Genes: S2555 or fadA
   Rhea 35282, 35280; MetaNetX MNXR95204

36. Acetyl-CoA carboxylase (ACCOAC), EC 6.4.1.2
   Acetyl-CoA + ATP + Bicarbonate → ADP + H+ + Malonyl CoA + Phosphate  (cytosol)
   Genes: accA and accD and accB and accC
   Rhea 11308, 11311; KEGG R00742; MetaNetX MNXR95219

37. Malonyl-CoA-ACP transacylase (MCOATA), EC 2.3.1.85, 2.3.1.86, 2.3.1.0, 2.3.1.39, 2.3.1.-
   Acyl carrier protein + Malonyl CoA ⇌ CoA + Malonyl-[acyl-carrier protein]  (cytosol)
   Genes: acpP and fabD
   KEGG R01626; MetaNetX MNXR101421

38. Beta-ketoacyl-ACP synthase (KAS14), EC 2.3.1.180, 2.3.1.85, 2.3.1.86, 2.3.1.179, 2.3.1.-, 2.3.1.41
   Acetyl-ACP + H+ + Malonyl-[acyl-carrier protein] → Acyl carrier protein + Acetoacetyl-ACP + CO2  (cytosol)
   Genes: fabB or fabF
   KEGG R04355; MetaNetX MNXR100912

39. Acetyl-CoA ACP transacylase (ACOATA), EC 2.3.1.180, 2.3.1.85, 2.3.1.86, 2.3.1.179, 2.3.1.-, 2.3.1.38, 2.3.1.41
   Acyl carrier protein + Acetyl-CoA ⇌ Acetyl-ACP + CoA  (cytosol)
   Genes: acpP and fabH
   KEGG R01624; MetaNetX MNXR95376

40. Beta-ketoacyl-ACP synthase (2) (KAS15), EC 2.3.1.180
   Acetyl-CoA + H+ + Malonyl-[acyl-carrier protein] → Acetoacetyl-ACP + CO2 + CoA  (cytosol)
   Genes: fabH
   KEGG R10707; MetaNetX MNXR100913

41. Malonyl-ACP decarboxylase (MACPD), EC 4.1.1.87
   H+ + Malonyl-[acyl-carrier protein] → Acetyl-ACP + CO2  (cytosol)
   Genes: fabB
   KEGG R09482; MetaNetX MNXR101327

42. Acetyl-CoA C-acetyltransferase (ACACT1r), EC 2.3.1.9
   2 Acetyl-CoA ⇌ Acetoacetyl-CoA + CoA  (cytosol)
   Genes: S2555 or fadA
   Rhea 21038, 21037; KEGG R00238; MetaNetX MNXR95194

43. 3-hydroxyacyl-CoA dehydrogenase (acetoacetyl-CoA) (HACD1), EC 1.1.1.35
   Acetoacetyl-CoA + H+ + NADH ⇌ (S)-3-Hydroxybutanoyl-CoA + NAD+  (cytosol)
   Genes: fadB or S2554
   Rhea 30801, 30802; KEGG R01975; MetaNetX MNXR100541

44. 3-hydroxyacyl-CoA dehydrogenase (acetoacetyl-CoA) (HACD1i), EC 1.1.1.35
   (S)-3-Hydroxybutanoyl-CoA + NAD+ → Acetoacetyl-CoA + H+ + NADH  (cytosol)
   Genes: fadB or S2554
   Rhea 30801, 30802; KEGG R01975; MetaNetX MNXR100541

45. Acetyl-CoA C-acyltransferase (butanoyl-CoA) (r) (ACACT2r), EC 2.3.1.9, 2.3.1.16
   Acetyl-CoA + Butanoyl-CoA ⇌ 3-Oxohexanoyl-CoA + CoA  (cytosol)
   Genes: S2555 or fadA
   Rhea 31114, 31113; KEGG R01177; MetaNetX MNXR95196

46. 3-hydroxyacyl-CoA dehydrogenase (3-oxohexanoyl-CoA) (HACD2), EC 1.1.1.35, 1.1.1.211
   3-Oxohexanoyl-CoA + H+ + NADH ⇌ (S)-3-Hydroxyhexanoyl-CoA + NAD+  (cytosol)
   Genes: fadB or S2554
   Rhea 31145, 31144; KEGG R04748; MetaNetX MNXR100543

47. 3-hydroxyacyl-CoA dehydrogenase (3-oxohexanoyl-CoA) (HACD2i), EC 1.1.1.35, 1.1.1.211
   (S)-3-Hydroxyhexanoyl-CoA + NAD+ → 3-Oxohexanoyl-CoA + H+ + NADH  (cytosol)
   Genes: fadB or S2554
   Rhea 31145, 31144; KEGG R04748; MetaNetX MNXR100543

48. Acetyl-CoA C-acyltransferase (hexanoyl-CoA) (r) (ACACT3r), EC 2.3.1.9
   Acetyl-CoA + Hexanoyl-CoA (n-C6:0CoA) ⇌ 3-Oxooctanoyl-CoA + CoA  (cytosol)
   Genes: S2555 or fadA
   MetaNetX MNXR95197

49. 3-hydroxyacyl-CoA dehydrogenase (3-oxooctanoyl-CoA) (HACD3), EC 1.1.1.35, 1.1.1.211
   3-Oxooctanoyl-CoA + H+ + NADH ⇌ (S)-3-Hydroxyoctanoyl-CoA + NAD+  (cytosol)
   Genes: fadB or S2554
   Rhea 31196, 31198; KEGG R04745; MetaNetX MNXR100544

50. 3-hydroxyacyl-CoA dehydrogenase (3-oxooctanoyl-CoA) (HACD3i), EC 1.1.1.35, 1.1.1.211
   (S)-3-Hydroxyoctanoyl-CoA + NAD+ → 3-Oxooctanoyl-CoA + H+ + NADH  (cytosol)
   Genes: S2554 or fadB
   Rhea 31196, 31198; KEGG R04745; MetaNetX MNXR100544

51. 3-hydroxyacyl-CoA dehydrogenase (3-oxooctadecanoyl-CoA), peroxisomal (HACD8), EC 1.1.1.35
   3-Oxooctadecanoyl-CoA + H+ + NADH ⇌ (S)-3-Hydroxyoctadecanoyl-CoA + NAD+  (cytosol)
   Genes: fadB or S2554
   MetaNetX MNXR100549

52. 3-hydroxyacyl-CoA dehydrogenase (3-oxooctadecanoyl-CoA) (HACD8i), EC 1.1.1.35
   (S)-3-Hydroxyoctadecanoyl-CoA + NAD+ → 3-Oxooctadecanoyl-CoA + H+ + NADH  (cytosol)
   Genes: fadB or S2554
   MetaNetX MNXR100549